Metabolism of Cofactors and Vitamins:Vitamin B11 metabolism in an organism that the file does not name
Subsystem of OptFlux repository model iCY1106, a genome-scale metabolic model of an organism that the file does not name. It holds 1 reaction and 1 gene.

- H+ + adenosine 5'-diphosphate + pyridoxine-5'-phosphate -> adenosine 5'-triphosphate + pyridoxine in the cytoplasm. pyridoxal phosphatase (EC 3.1.3.74), encoded by MA-073-581.